Curated chemical-gene interactions, Comparative Toxicogenomics Database
Organism: Homo sapiens

Interactions in context:
- the compound inhibits the reaction [CX 3543 results in increased phosphorylation of H2AX protein] (PMID 19738048)
- the compound inhibits the reaction [CX 3543 results in increased cleavage of PARP1 protein] (PMID 19738048)

Effects on cell and tissue processes:
- the compound promotes the reaction [ovatodiolide results in decreased cellular metabolic process], in Endometrium, Cell Line, Tumor (PMID 39276908)

Compound: z-Val-Ala-Asp(Ome)-fluoromethylketone (MeSH C476093)
